# MST1R
Type: protein
Organism: Homo sapiens
Identifier: Q04912
Protein name: Macrophage-stimulating protein receptor

Curated causal relations that act on it:
- MST1 (Hepatocyte growth factor-like protein) up-regulates MST1R by binding.
  Evidence (PMID 8062829; Homo sapiens): P185ron is a tyrosine kinase activated by msp
- AKT (protein family: AKT1, AKT2, AKT3) up-regulates MST1R by phosphorylation at Ser1394 (VRRPRPLsEPPRPT).
  Evidence (PMID 14505491; Homo sapiens): Akt/pkb phosphorylates ron ser-1394, thus providing a docking site for 14-3-3based on these results, we propose a mechanism based on msp-ron-dependent phosphorylation and 14-3-3 association, whereby the function of alpha6beta4 switches from a mechanical adhesive device into a signaling component, and might be critically involved in human epidermal wound healing
- AKT1 (RAC-alpha serine/threonine-protein kinase) up-regulates MST1R by phosphorylation at Ser1394 (VRRPRPLsEPPRPT).
  Evidence (PMID 14505491; Homo sapiens): Akt/pkb phosphorylates ron ser-1394, thus providing a docking site for 14-3-3based on these results, we propose a mechanism based on msp-ron-dependent phosphorylation and 14-3-3 association, whereby the function of alpha6beta4 switches from a mechanical adhesive device into a signaling component, and might be critically involved in human epidermal wound healing
- EGFR (Epidermal growth factor receptor) up-regulates the activity of MST1R by phosphorylation.
  Evidence (PMID 23799848; Homo sapiens): This showed that EGFR activation transphosphorylated Ron. Together, these data suggested that (1) Ron activation transphosphorylated EGFR and vice versa and (2) activated Ron biochemically interacted with EGFR.
- MK-2461 (chemical) down-regulates MST1R by chemical inhibition.
  Evidence (Other; Homo sapiens; Selleck)
- N-[4-[(2-amino-3-chloro-4-pyridinyl)oxy]-3-fluorophenyl]-4-ethoxy-1-(4-fluorophenyl)-2-oxo-3-pyridinecarboxamide (chemical) down-regulates MST1R by chemical inhibition.
  Evidence (Other; Homo sapiens; Selleck)
- N-[[3-fluoro-4-[[2-(1-methyl-4-imidazolyl)-7-thieno[3,2-b]pyridinyl]oxy]anilino]-sulfanylidenemethyl]-2-phenylacetamide (chemical) down-regulates MST1R by chemical inhibition.
  Evidence (Other; Homo sapiens; Selleck)